Pathway: L-rhamnose degradation
Organism: Escherichia coli (strain UTI89 / UPEC)

Class: Carbohydrate degradation

Sub-pathway: glycerone phosphate from L-rhamnose
Step 2 of 3: Rhamnulokinase, gene rhaB (UTI89_C4487), UniProt Q1R415, EC 2.7.1.5
  L-rhamnulose + ATP = L-rhamnulose 1-phosphate + ADP + H(+) [RHEA:20117] PMID:17568582
  Cofactors: Mg(2+)
  Evidence for the pathway: by sequence model
